Reaction: CTP + 1,2-dioctadec-9-enoyl-sn-glycerol 3-phosphate = diphosphate + CDP-1,2-dioctadec-9-enoylglycerol
Not balanced or not checked.
Compounds:
- CTP (MNXM1103718; chebi:37563), C9H12N3O14P3, charge -4, SMILES NC1=NC(=O)N([C@@H]2O[C@H](COP(=O)([O-])OP(=O)([O-])OP(=O)([O-])[O-])[C@@H](O)[C@H]2O)C=C1
- 1,2-dioctadec-9-enoyl-sn-glycerol 3-phosphate (MNXM147355; biggM:pa181_9)
- diphosphate (MNXM11; chebi:33019), HO7P2, charge -3, SMILES [H]OP(=O)([O-])OP(=O)([O-])[O-]
- CDP-1,2-dioctadec-9-enoylglycerol (MNXM148138; biggM:cdpdodec9eg)

The same reaction in each source database:
- BiGG: Diphosphate + CDP-1,2-dioctadec-9-enoylglycerol = CTP C9H12N3O14P3 + H+ + 1,2-dioctadec-9-enoyl-sn-glycerol 3-phosphate

Names: CDP-diacylglycerol synthetase (n-C18 1)

Source identifiers: BiGG DASYN181_9
MetaNetX MNXR97162
